Reduced levels of BDNF
Key event 381, AOP-Wiki

Level of organisation: Molecular
Cell type: neural cell
Component: process gene expression (GO:0010467), object brain-derived neurotrophic factor (PR:000004716), action decreased
Component: process secretion (GO:0046903), object brain-derived neurotrophic factor (PR:000004716), action decreased
Upstream events: Decreased, Calcium influx; Thyroxine (T4) in neuronal tissue, Decreased; Thyroid hormone synthesis, Decreased; Increase, Glucocorticoid receptor activation; Increased, glucocorticoid receptor activity; Inactivated, 5-HTR (serotonin receptors); Increased cortisol; Brain thyroid hormone (T4/T3) decreased; Antagonism, Thyroid Receptor
Downstream events: Increase, Cell injury/death; Aberrant, Dendritic morphology; Reduced, Presynaptic release of glutamate; Decrease of GABAergic interneurons; Decrease of synaptogenesis; Impairment, Learning and memory; Decreased, neuroplasticity
Taxa (evidence): human (high), rat (high), mouse (high)
Life stages: During brain development (high)
Sex: Mixed (high)

Part of:
- Chronic binding of antagonist to N-methyl-D-aspartate receptors (NMDARs) during brain development leads to neurodegeneration with impairment in learning and memory in aging (AOP 12, as key event)
- Chronic binding of antagonist to N-methyl-D-aspartate receptors (NMDARs) during brain development induces impairment of learning and memory abilities (AOP 13, as key event)
- Inhibition of Na+/I- symporter (NIS) leads to learning and memory impairment (AOP 54, as key event)
- Network of SSRIs (selective serotonin reuptake inhibitors) (AOP 214, as key event)
- Mental stress to depression (AOP 221, as key event)
- Mental stress to agitation (AOP 222, as key event)
- test AOP (AOP 375, as key event)
- Binding of Alpha 1-Adrenergics to Agonists Leading to Depression (AOP 604, as key event)
- Decreased thyroid hormone levels in the brain regulated via transport, metabolism and TR activation leading to decreased cognition and motor function (AOP 610, as key event)

How it works:
BDNF (Brain-derived neurotrophic factor) plays a critical role in normal brain development in most vertebrates, primarily documented empirically in mammalian species. Klein et al. (2011) examined blood, serum, plasma and brain-tissue and measured BDNF levels in three different mammalian species: rat, pig, and mouse, using an ELISA method (Aid et al., 2007), whereas Trajkovska et al. 2007 determined BDNF levels in human blood.
There is compelling data that demonstrates the role of BDNF in brain development for many other taxa, including fish where it acts as neurotrophic factor in controlling cell proliferation (D'Angelo L et al., 2014; Heinrich and Pagtakhan, 2004) and birds where BDNF influences development of the brain area that involved in the song control (Brenowitz 2013) and the addition of new neurons to a cortical nucleus in adults . In the Xenopus visual system, BDNF acts as neurotrophic factor that mediates synaptic differentiation and maturation of the retinotectal circuit through cell autonomous tropomycin receptor kinase B also known as tyrosine receptor kinase B (TrkB) signaling on retinal ganglion cells (Sanchez et al., 2006; Marshak et al., 2007).
Biological state: BDNF belongs to a family of closely related neurotrophic factors named neurotrophins and is widely expressed in the developing and mature central nervous system (CNS). In the rodent cortex, postnatal BDNF expression is initially low but slowly increases to reach high levels around weaning. Therefore, BDNF expression peaks at a time when both structural and functional maturation of cortical circuitry occurs. During postnatal development, BDNF levels are dynamically regulated, in part by neuronal activity dependent mechanisms (Waterhouse and Xu, 2009). Glutamate has been shown to increase the transcription and release of BDNF. Indeed, BDNF is synthesized, stored and released from glutamatergic neurons (Lessmann et al., 2003).
Biological compartments: BDNF initially is synthesized as precursor proteins (proBDNF), which is processed intracellularly to be transformed in its mature form (mBDNF) after proteolytically cleaved in the synaptic cleft by plasmin which is a protease activated by tissue plasminogen activator (tPA) (Cohen-Cory et al., 2010). proBDNF is constantly secreted while tPA release and mBDNF production depends on neuronal excitation (Head et al., 2009). Storage and activity-dependent release of BDNF has been demonstrated in both dendrites and axon terminals (Waterhouse and Xu, 2009). More specifically, in hippocampus, BDNF appears to be stored in dendritic processes of neurons (Balkowiec and Katz, 2002). BDNF is abundant in cerebellum and cortex and has also been measured in cerebrospinal fluid (CSF) (Zhang et al., 2008), whole blood, plasma, serum (plasma without clotting factors) and platelets (Trajkovska et al., 2007). BDNF has been found to be produced by astrocytes under both physiological and pathological conditions (Endo, 2005; Coco et al., 2013; Nelson and Alkon, 2014).
In humans (Pruunsild et al., 2007), mBDNF is sequestered in platelets, consequently BDNF can reach all tissues and organs. Lymphocytic cells have been shown to express BDNF in vitro similarly to eosinophils, dendritic cells, and endothelial cells. The visceral and airway epithelium are also significant sources of BDNF. Female reproductive system including ovaries, placenta and uterus also express BDNF (Wessels et al., 2014).
General role in biology: The biological functions of mBDNF are mediated by binding to tyrosine kinase B (TrkB) receptor that leads to the activation of three major intracellular signalling pathways, including MAPK, PI3K and PLCγ1 (Soulé et al., 2006). TrkB-mediated signaling regulates gene transcription in the nucleus through the activation of several transcription factors. These genes are involved in neurite outgrowth, synaptogenesis, synapse maturation and stabilization (Pang et al., 2004; Lu et al., 2005; Nelson and Alkon, 2014).
On the other hand, proBDNF binds to the p75 neurotrophin receptor (p75NTR) and activates RhoA, a small GTPase that regulates actin cytoskeleton polymerization leading to inhibition of axonal elongation, growth cone collapse, and apoptosis (Dubreuil et al., 2003; Yamauchi et al., 2004; Head et al., 2009).

How it is measured or detected:
Methods that have been previously reviewed and approved by a recognized authority should be included in the Overview section above. All other methods, including those well established in the published literature, should be described here. Consider the following criteria when describing each method: 1. Is the assay fit for purpose? 2. Is the assay directly or indirectly (i.e. a surrogate) related to a key event relevant to the final adverse effect in question? 3. Is the assay repeatable? 4. Is the assay reproducible?
No OECD methods are available to measure BDNF protein and mRNA levels. Measuring BDNF levels changes in the brain, especially when low, at the boarder to be significant are technically difficult. Depending on the tissue or fluid measurements distinct methods are used.
Brain tissue: BDNF protein levels can be measured by commercial available antibody sandwich ELISA kits, Western blotting, immunohistochemistry and immunofluorescence. BDNF primers for different exons are available to determine mRNA levels by RT-PCR. The Bdnf gene consists of multiple alternative exons (ten in human, eight in rodents and six in lower vertebrates), and a single exon coding for the entire pro-BDNF protein (Cohen-Cory et al., 2010).
Cerebro-spinal fluid (CSF): There are available commercial antibody sandwich ELISA kits (Trajkovska et al., 2007) and immunobead-based multiplex assays for high throughput screening (Zhang et al., 2008).
Whole blood, serum, plasma and platelets: There are several commercial double antibody sandwich ELISA kits that can be used for identification of BDNF levels in biological fluids (Trajkovska et al., 2007).
Methodological considerations that have to be taken into account during sample preparation and measurement of BDNF by ELISA have been recently reviewed in Elfving et al. 2010. A study measuring BDNF by a commercially available ELISA kit in various tissues and biological liquids derived from distinct species revealed that BDNF is undetectable in mouse blood and pig plasma (Klein et al., 2011). This study also showed that in most cases BDNF levels are comparable to levels reported in humans and that there is positive correlation between blood BDNF levels and hippocampal BDNF levels in rats and pigs (Klein et al., 2011).

Taxonomic applicability:
BDNF plays a critical role in normal brain development in most vertebrates, primarily documented empirically in mammalian species. Klein et al. (2011) examined blood, serum, plasma and brain-tissue and measured BDNF levels in three different mammalian species: rat, pig, and mouse, using an ELISA method (Aid et al., 2007), whereas Trajkovska et al. 2007 determined BDNF levels in human blood.
There is compelling data that demonstrates the role of BDNF in brain development for many other taxa, including fish where it acts as neurotrophic factor in controlling cell proliferation (D'Angelo L et al., 2014; Heinrich and Pagtakhan, 2004) and birds where BDNF influences development of the brain area that involved in the song control (Brenowitz 2013) and the addition of new neurons to a cortical nucleus in adults . In the Xenopus visual system, BDNF acts as neurotrophic factor that mediates synaptic differentiation and maturation of the retinotectal circuit through cell autonomous TrkB signaling on retinal ganglion cells (Sanchez et al., 2006; Marshak et al., 2007).

References:
Aid T, Kazantseva A, Piirsoo M, Palm K, Timmusk T. (2007) Mouse and rat BDNF gene structure and expression revisited. J Neurosci Res. 85: 525-535.
Balkowiec A, Katz DM. (2002) Cellular mechanisms regulating activity-dependent release of native brain-derived neurotrophic factor from hippocampal neurons. J Neurosci. 22: 10399-10407.
Brenowitz EA. (2013) Testosterone and brain-derived neurotrophic factor interactions in the avian song control system. Neuroscience 239: 115-123.
Coco M, Caggia S, Musumeci G, Perciavalle V, Graziano AC, Pannuzzo G, Cardile V. (2013) Sodium L-lactate differently affects brain-derived neurothrophic factor, inducible nitric oxide synthase, and heat shock protein 70 kDa production in human astrocytes and SH-SY5Y cultures.J Neurosci Res. 91: 313-320.
Cohen-Cory S, Kidane AH, Shirkey NJ, Marshak S. (2010) Brain-derived neurotrophic factor and the development of structural neuronal connectivity. Dev Neurobiol. 70: 271-288.
D'Angelo L, De Girolamo P, Lucini C, Terzibasi ET, Baumgart M, Castaldo L, Cellerino A (2014). Brain-derived neurotrophic factor: mRNA expression and protein distribution in the brain of the teleost Nothobranchius furzeri. J Comp Neurol. 1;522(5):1004-30.
Dubreuil CI, Winton MJ, McKerracher L. (2003) Rho activation patterns after spinal cord injury and the role of activated Rho in apoptosis in the central nervous system. J Cell Biol. 162: 233-243.
Elfving B, Plougmann PH, Wegener G. (2010) Detection of brain-derived neurotrophic factor (BDNF) in rat blood and brain preparations using ELISA: pitfalls and solutions. J Neurosci Methods 187: 73-77.
Endo T. (2005) Glycans and glycan-binding proteins in brain: galectin-1-induced expression of neurotrophic factors in astrocytes. Curr Drug Targets. 6:427-436.
Head BP, Patel HH, Niesman IR, Drummond JC, Roth DM, Patel PM. (2009) Inhibition of p75 neurotrophin receptor attenuates isoflurane-mediated neuronal apoptosis in the neonatal central nervous system. Anesthesiology 110: 813-825.
Heinrich G, Pagtakhan CJ. (2004) Both 5' and 3' flanks regulate Zebrafish brain-derived neurotrophic factor gene expression. BMC Neurosci. 5: 19.
Klein AB, Williamson R, Santini MA, Clemmensen C, Ettrup A, Rios M, Knudsen GM, Aznar S. (2011) Blood BDNF concentrations reflect brain-tissue BDNF levels across species. Int J Neuropsychopharmacol. 14: 347-353.
Lessmann V, Gottmann K, Malcangio M. (2003) Neurotrophin secretion: current facts and future prospects. Prog Neurobiol. 69: 341-374.
Lu B, Pang PT, Woo NH. (2005) The yin and yang of neurotrophin action. Nat Rev Neurosci. 6: 603-614.
Marshak S, Nikolakopoulou AM, Dirks R, Martens GJ, Cohen-Cory S (2007)Cell-autonomous TrkB signaling in presynaptic retinal ganglion cells mediates axon arbor growth and synapse maturation during the establishment of retinotectal synaptic connectivity. J Neurosci 27:2444 –2456.
Nelson TJ, Alkon DL. (2014) Molecular regulation of synaptogenesis during associative learning and memory. Brain Res. pii: S0006-8993(14)01660-6. doi: 10.1016/j.brainres.2014.11.054.
Pang PT, Teng HK, Zaitsev E, Woo NT, Sakata K, Zhen S, Teng KK, Yung WH, Hempstead BL, Lu B. (2004) Cleavage of proBDNF by tPA/plasmin is essential for long-term hippocampal plasticity. Science. 306: 487-491.
Pruunsild P, Kazantseva A, Aid T, Palm K, Timmusk T. (2007) Dissecting the human BDNF locus: bidirectional transcription, complex splicing, and multiple promoters. Genomics. 90: 397-406.
Sanchez AL, Matthews BJ, Meynard MM, Hu B, Javed S, Cohen Cory S (2006) BDNF increases synapse density in dendrites of developing tectal neurons in vivo. Development 133:2477–2486.
Soulé J, Messaoudi E, Bramham CR. (2006) Brain-derived neurotrophic factor and control of synaptic consolidation in the adult brain. Biochem Soc Trans. 34 :600-604.
Trajkovska V, Marcussen AB, Vinberg M, Hartvig P, Aznar S, Knudsen GM. (2007) Measurements of brain-derived neurotrophic factor: methodological aspects and demographical data. Brain Res Bull. 73: 143-149.
Waterhouse EG, Xu B. (2009) New insights into the role of brain-derived neurotrophic factor in synaptic plasticity. Mol Cell Neurosci. 42: 81-89.
Wessels JM, Wu L, Leyland NA, Wang H, Foster WG. (2014) The Brain-Uterus Connection: Brain Derived Neurotrophic Factor (BDNF) and Its Receptor (Ntrk2) Are Conserved in the Mammalian Uterus. PLoS ONE 9: e94036.
Yamauchi J, Chan JR, Shooter EM. (2004) Neurotrophins regulate Schwann cell migration by activating divergent signaling pathways dependent on Rho GTPases. Proc Natl Acad Sci U S A. 101: 8774-8779.
Zhang J, Sokal I, Peskind ER, Quinn JF, Jankovic J, Kenney C, Chung KA, Millard SP, Nutt JG, Montine TJ. (2008) CSF multianalyte profile distinguishes Alzheimer and Parkinson diseases. Am J Clin Pathol. 129: 526-529.